Target: SLC27A6
Organism: Homo sapiens
Identifier: Q9Y2P4
Protein name: Long-chain fatty acid transport protein 6

Regulation collected from pathway and interaction resources:
Binding partners, no direction known: CHD3 [HPRD, SPIKE; PMID 16169070]; CUTC [HPRD, SPIKE; PMID 16169070]; RACK1 [HPRD, SPIKE; PMID 16169070]; TNFRSF10C [HPRD, SPIKE; PMID 16169070]; VIM [HPRD, SPIKE; PMID 16169070]

Intercellular roles and location: intracellular, plasma membrane, plasma membrane transmembrane, receptor, transmembrane, transmembrane predicted, transporter